dynorphin A
Type: peptide

Targets:
- δ receptor [OPRD1] (agonist, full agonist; pKi 7.4; human; PMID 9686407)
- κ receptor [Oprk1] (agonist, full agonist; pIC50 9.4; mouse; PMID 8393575)
- κ receptor [OPRK1] (agonist, full agonist; pKi 8.3-10.8; human; PMID 9686407, 7869844, 7624359, 9262330)
- κ receptor [Oprk1] (agonist, full agonist; pKi 10.0-10.3; rat; PMID 8240268, 8234341)
- μ receptor [OPRM1] (agonist, full agonist; pKi 8.1; human; PMID 9686407)